Organism: Ruegeria pomeroyi (strain ATCC 700808 / DSM 15171 / DSS-3) (Silicibacter pomeroyi)

Member: Formate--tetrahydrofolate ligase, gene fhs1 (SPO1557), UniProt Q5LNV0, EC 6.3.4.3
  (6S)-5,6,7,8-tetrahydrofolate + formate + ATP = (6R)-10-formyltetrahydrofolate + ADP + phosphate [RHEA:20221]
  Evidence for the pathway: by sequence model
Member: Bifunctional protein FolD 1/3, gene folD1 (SPO1559), UniProt Q5LNV2, EC 1.5.1.5, 3.5.4.9
  (6R)-5,10-methylene-5,6,7,8-tetrahydrofolate + NADP(+) = (6R)-5,10-methenyltetrahydrofolate + NADPH [RHEA:22812]
  (6R)-5,10-methenyltetrahydrofolate + H2O = (6R)-10-formyltetrahydrofolate + H(+) [RHEA:23700]
  Evidence for the pathway: by sequence model
Member: Bifunctional protein FolD 2, gene folD2 (SPO1560), UniProt Q5LT54, EC 1.5.1.5, 3.5.4.9
  (6R)-5,10-methylene-5,6,7,8-tetrahydrofolate + NADP(+) = (6R)-5,10-methenyltetrahydrofolate + NADPH [RHEA:22812]
  (6R)-5,10-methenyltetrahydrofolate + H2O = (6R)-10-formyltetrahydrofolate + H(+) [RHEA:23700]
  Function: Catalyzes the oxidation of 5,10-methylenetetrahydrofolate to 5,10-methenyltetrahydrofolate and then the hydrolysis of 5,10-methenyltetrahydrofolate to 10-formyltetrahydrofolate.
  Evidence for the pathway: by sequence model
Member: Serine hydroxymethyltransferase, gene glyA1 (SPO1572), UniProt Q5LPA8, EC 2.1.2.1
  (6R)-5,10-methylene-5,6,7,8-tetrahydrofolate + glycine + H2O = (6S)-5,6,7,8-tetrahydrofolate + L-serine [RHEA:15481]
  Cofactors: pyridoxal 5'-phosphate
  Location: Cytoplasm
  Evidence for the pathway: by sequence model

Pathway: tetrahydrofolate interconversion (one-carbon metabolism) in Ruegeria pomeroyi (strain ATCC 700808 / DSM 15171 / DSS-3) (Silicibacter pomeroyi).
